EC 2.7.11.18: [myosin light-chain] kinase

Reaction catalysed:
- L-seryl-[myosin light chain] + ATP = O-phospho-L-seryl-[myosin light chain] + ADP + H(+)
- L-threonyl-[myosin light chain] + ATP = O-phospho-L-threonyl-[myosin light chain] + ADP + H(+)
Other names: [myosin-light-chain] kinase; calcium/calmodulin-dependent myosin light chain kinase; MLCK; MLCkase; myosin kinase; myosin light chain kinase; myosin light-chain kinase; myosin light-chain kinase (phosphorylating); myosin light chain protein kinase; smooth-muscle-myosin-light-chain kinase
Comments:
- Requires calmodulin for activity.
- The 20 kDa light chain from smooth muscle myosin is phosphorylated more rapidly than any other acceptor, but light chains from other myosins and myosin itself can act as acceptors, more slowly.
- Formerly EC 2.7.1.117.
Class: Transferases (EC 2.-.-.-) > Transferring phosphorus-containing groups (EC 2.7.-.-) > Protein-serine/threonine kinases (EC 2.7.11.-)
Rhea reactions: L-seryl-[myosin light chain] + ATP = O-phospho-L-seryl-[myosin light chain] + ADP + H(+) (RHEA:22004); L-threonyl-[myosin light chain] + ATP = O-phospho-L-threonyl-[myosin light chain] + ADP + H(+) (RHEA:53900)
Cofactors recorded on its proteins: Mg(2+) (12), Ca(2+) (7)

Swiss-Prot proteins (24 in 11 organisms):
- Bos taurus (Bovine): MYLK2 (A4IFM7), MYLK (Q28824)
- Danio rerio (Zebrafish) (Brachydanio rerio): mylk3 (A8C984)
- Dictyostelium discoideum (Social amoeba): mlkA (P25323), DDB_G0271550 (Q86AD7), DDB_G0282429 (Q54SJ5), DDB_G0292624 (Q54CY9), DDB_G0284661 (Q54PB4), DDB_G0279831 (Q54W86), DDB_G0275057 (Q869W6)
- Gallus gallus (Chicken): Mylk (P11799)
- Homo sapiens (Human): MYLK2 (Q9H1R3), MYLK3 (Q32MK0), MYLK (Q15746)
- Mus musculus (Mouse): Mylk2 (Q8VCR8), Mylk3 (Q3UIZ8), Mylk (Q6PDN3)
- Oryctolagus cuniculus (Rabbit): MYLK2 (P07313), MYLK (P29294)
- Ovis aries (Sheep): MYLK (O02827)
- Pongo abelii (Sumatran orangutan) (Pongo pygmaeus abelii): MYLK3 (Q5RDG7)
- Rattus norvegicus (Rat): Mylk2 (P20689), Mylk3 (E9PT87)
- Sus scrofa (Pig): MYLK (P79280)
